A drug

Properties:
* Source: Clostridium botulinum A

Efficacy:
* Skeletal muscle relaxant

Class:
* Musculo-skeletal system agent
* DG02029  Muscle relaxant
* DG01696  Peripherally-acting muscle relaxant
* DG03117  Nondepolarizing neuromuscular blocking agent

Name of this drug: AbobotulinumtoxinA (USAN)
KEGG drug D09764
Also called: Dysport (TN)

Classification:
* Anatomical Therapeutic Chemical (ATC) classification > M MUSCULO-SKELETAL SYSTEM > M03 MUSCLE RELAXANTS > M03A MUSCLE RELAXANTS, PERIPHERALLY ACTING AGENTS > M03AX Other muscle relaxants, peripherally acting agents > M03AX01 Botulinum toxin
* USP drug classification > Dermatological Agents > Dermatological Agents, Other > Dermatological Agents, Miscellaneous > Abobotulinumtoxin A
* USP drug classification > Skeletal Muscle Relaxants > Abobotulinumtoxin A
* Drug groups > Musculo-skeletal system agent > DG02029  Muscle relaxant > DG01696  Peripherally-acting muscle relaxant > DG03117  Nondepolarizing neuromuscular blocking agent > DG00772  Botulinum toxin
* New drug approvals in the USA [br08319.html] > New molecular entities and new therapeutic biological products
* New drug approvals in the USA, Europe and Japan [br08328.html] > Approval dates by FDA, EMA and PMDA

Comment:
* Treatment of cervical dystonia and glabellar lines
* ATC code: M03AX01
* Chemical structure group: DG00772
* Product (DG00772): D00783<JP/US> D02735<US> D11405<US> D08957<US> D10012<JP/US> D10949<US>

Cross-references:
* CAS: 953397-35-8
* PubChem: 124490504
